OptFlux repository model iAbaylyiV4: glutaryl-CoA degradation
Organism: Acinetobacter baylyi ADP1
1 reaction and 1 gene.
The model file names no subsystems; reactions are grouped by the subsystem or pathway that their identifiers have in BiGG, VMH, KEGG or MetaCyc, so a group may be only a fragment of its pathway.

1. glutaryl-coa dehydrogenase (GLUTARYL-COA-DEHYDROG-RXN)
   fad + glutaryl-coa -> fadh2 + glutaconyl-coa  (cytosol)
   Genes: ACIAD_RS07800 [ACIAD1693]